Organism: Homo sapiens
Source: HPA subcellular, additional location

Members (2):
- CCDC91, DNAH3

Category: Equatorial segment;Flagellar centriole